MNXR101648: Mannosyl-oligosaccharide 1,2-alpha-mannosidase, Golgi apparatus

Reaction: D-mannose (MNXM1364107) + (alpha-D-mannosyl)6-beta-D-mannosyl-diacetylchitobiosyl-L-asparagine (protein) (MNXM6538) = (alpha-D-mannosyl)7-beta-D-mannosyl-diacetylchitobiosyl-L-asparagine, isoform B (protein) (MNXM6539) + H2O (WATER)
Not balanced or not checked.
Compounds:
- D-mannose (MNXM1364107; chebi:4208), C6H12O6, charge 0, SMILES OC[C@H]1OC(O)[C@@H](O)[C@@H](O)[C@@H]1O
- (alpha-D-mannosyl)6-beta-D-mannosyl-diacetylchitobiosyl-L-asparagine (protein) (MNXM6538; biggM:m6masnB2)
- (alpha-D-mannosyl)7-beta-D-mannosyl-diacetylchitobiosyl-L-asparagine, isoform B (protein) (MNXM6539; biggM:m7masnB)
- H2O (WATER; mnx:WATER), H2O, charge 0, SMILES [H]O[H]

The same reaction in each source database:
- BiGG MM7B2g (Mannosyl-oligosaccharide 1,2-alpha-mannosidase, Golgi apparatus): (alpha-D-mannosyl)6-beta-D-mannosyl-diacetylchitobiosyl-L-asparagine (protein) + D-Mannose = H2O H2O + (alpha-D-mannosyl)7-beta-D-mannosyl-diacetylchitobiosyl-L-asparagine, isoform B (protein)
